One subsystem of OptFlux repository model iAbaylyiV4, a genome-scale metabolic model of Acinetobacter baylyi ADP1: 1 reaction and 1 gene.
The model file names no subsystems; reactions are grouped by the subsystem or pathway that their identifiers have in BiGG, VMH, KEGG or MetaCyc, so a group may be only a fragment of its pathway.

- (r)-3-hydroxybutanoate + nad ⇌ nadh + acetoacetate in the cytosol. 3-hydroxybutyrate dehydrogenase, encoded by ACIAD_RS11395 [ACIAD2509].

Subsystem: ketogenesis